NAD(+) biosynthesis in Pseudomonas savastanoi pv. phaseolicola (strain 1448A / Race 6) (Pseudomonas syringae pv. phaseolicola (strain 1448A / Race 6))

Class: Cofactor biosynthesis

Sub-pathway: NAD(+) from deamido-NAD(+) (ammonia route)
Step 1 of 1: NH(3)-dependent NAD(+) synthetase, gene nadE (PSPPH_0587), UniProt Q48NY2, EC 6.3.1.5
  deamido-NAD(+) + NH4(+) + ATP = AMP + diphosphate + NAD(+) + H(+) [RHEA:21188]
  Evidence for the pathway: by sequence model

Sub-pathway: nicotinate D-ribonucleotide from nicotinate
Step 1 of 1: Nicotinate phosphoribosyltransferase, gene pncB (PSPPH_0588), UniProt Q48NY1, EC 6.3.4.21
  5-phospho-alpha-D-ribose 1-diphosphate + nicotinate + ATP + H2O = nicotinate beta-D-ribonucleotide + ADP + phosphate + diphosphate [RHEA:36163]
  Evidence for the pathway: by sequence model
